Pathway figure: Targeting protein phosphatases for the treatment of inflammation-related diseases: From signaling to therapy
Paper: Targeting protein phosphatases for the treatment of inflammation-related diseases: From signaling to therapy. Jie Pan, et al. Signal Transduct Target Ther. 2022;7:177. PMC9166240, F8
Candidate Homo sapiens genes, from OCR of the figure and alias matching: JAK2, STAT3, MYD88
Candidate Mus musculus genes, from OCR of the figure and alias matching: Jak2, Stat3, da, Myd88

Caption: The regulated signaling pathways of PTP1B in inflammatory diseases. The role of PTP1B in insulin signaling, leptin signaling, and LPS-TLR-mediated inflammatory signaling in diabetes, obesity, and other inflammatory diseases. PTP1B inhibits the phosphorylation of the insulin receptor and insulin receptor substrate and their downstream PI3K/AKT/GLUT4 signaling, thereby preventing the translocation of GLUT4 to the membrane to transport glucose. PTP1B also inhibits JAK2 phosphorylation and attenuates the leptin JAK2/STAT signaling pathway to affect metabolic energy homeostasis. The CREB/KMT5A complex regulates PTP1B to modulate high glucose-induced endothelial inflammatory factor levels in diabetic nephropathy. PTP1B also acts as a negative regulator of TLR signaling via the suppression of both MyD88- and TRIF-dependent production of proinflammatory cytokines in macrophages stimulated by LPS
